Ethylbenzene (anaerobic) degradation pathway (EAWAG Biocatalysis/Biodegradation Database)

Ethylbenzene Pathway Map
(Anaerobic)
This pathway was started by Dr. Alfred Spormann, Stanford University and completed by Ryan McLeish, University of Minnesota.
Ethylbenzene is one of the most water soluble aromatic hydrocarbons. Under aerobic conditions ethylbenzene degradation involves oxygenase reactions. Anaerobic ethylbenzene mineralization under denitrifying conditions was demonstrated for pure bacterial cultures (Rabus and Widdel 1995, Ball et al., 1996, and Kühner et al., 2005).
Anaerobic degradation of ethylbenzene is initiated by a dehydrogenation of ethylbenzene to 1-phenyl ethanol, and subsequent conversion to benzoate (or benzoyl-CoA). Benzoate (or benzoyl-CoA) is a central intermediate in anaerobic degradation of a variety of aromatic hydrocarbons. The pathway for anaerobic ethylbenzene oxidation to benzoate is based on Kühner et al., 2005. The source of metabolic energy for acetophenone carboxylation is hydrolysis of ATP (Jobst et al., 2010).
Organisms known to start this pathway: Aromatoleum aromaticum EbN1; Proteobacteria sp. EB1.

Reactions in order from the starting compound:
1. Ethylbenzene + H2O + 2ferricenium+ => (S)-1-Phenylethanol (C[C@@H](O)c1ccccc1) + 2H+ + 2ferrocene; catalysed by ethylbenzene dehydrogenase (EC 1.17.99.2); rule bt0242: secondary Aliphatic to secondary Alcohol; reference: Kniemeyer O, Heider J. J Biol Chem (2001) 276(24): 21381-6.
2. (S)-1-Phenylethanol (C[C@@H](O)c1ccccc1) + NAD+ => Acetophenone (CC(=O)c1ccccc1) + NADH + H+; catalysed by 1-phenylethanol dehydrogenase (EC 1.1.1.311); rule bt0002: secondary Alcohol to Ketone; reference: Hoffken HW, Duong M, Friedrich T, Breuer M, Hauer B, Reinhardt R, Rabus R, Heider J. Biochemistry (2006) 45(1): 82-93.
3. Acetophenone (CC(=O)c1ccccc1) + HCO3- + H2O + 2ATP => Benzoyl acetate ([O-]C(=O)CC(=O)c1ccccc1) + 2ADP + 2Pi; catalysed by acetophenone carboxylase (EC 6.4.1.8); rule bt0202: Acetophenone derivative to Benzoyl acetate derivative; reference: Jobst B, Schuhle K, Linne U, Heider J. J Bacteriol (2010) 192(5): 1387-94.
4. Benzoyl acetate ([O-]C(=O)CC(=O)c1ccccc1) + ATP + CoASH => Benzoyl acetyl-CoA (CC(C)(COP(O)(=O)OP(O)(=O)OCC1OC(C(O)C1OP(O)(O)=O)n1cnc2c(N)ncnc12)C(O)C(=O)NCCC(=O)NCCSC(=O)CC(=O)c1ccccc1) + AMP + PPi; catalysed by benzoyl acetate-CoA ligase (EC 6.2.1.-); reference: Ball HA, Johnson HA, Reinhard M, Spormann AM. J Bacteriol (1996) 178(19): 5755-61.
5. Benzoyl acetyl-CoA (CC(C)(COP(O)(=O)OP(O)(=O)OCC1OC(C(O)C1OP(O)(O)=O)n1cnc2c(N)ncnc12)C(O)C(=O)NCCC(=O)NCCSC(=O)CC(=O)c1ccccc1) + CoA => Acetyl-CoA (CC(=O)SCCNC(=O)CCNC(=O)C(O)C(C)(C)COP(O)(=O)OP(O)(=O)OCC1OC(C(O)C1OP(O)(O)=O)n1cnc2c(N)ncnc12) + Benzoyl-CoA (CC(C)(COP(O)(=O)OP(O)(=O)OCC1OC(C(O)C1OP(O)(O)=O)n1cnc2c(N)ncnc12)C(O)C(=O)NCCC(=O)NCCSC(=O)c1ccccc1); catalysed by benzoyl acetate-CoA thiolase (EC 2.3.1.-); rule bt0161: 3-Ketoacetyl-CoA derivative to CoA thioester + Acetyl-CoA; reference: Ball HA, Johnson HA, Reinhard M, Spormann AM. J Bacteriol (1996) 178(19): 5755-61.

Text map:
                         Ethylbenzene
                 Aromatoleum aromaticum EbN1
                              |
                              |
                              | ethylbenzene
                              | dehydrogenase
                              |
                              v
                       1-Phenylethanol
                              |
                              |
                              | 1-phenylethanol
                              | dehydrogenase
                              |
                              v
                        Acetophenone
                              |
                              |
                              | acetophenone
                              | carboxylase
                              |
                              v
                      Benzoyl acetate
                              |
                              |
                              | benzoyl acetate-CoA
                              | ligase
                              |
                              v
                     Benzoyl acetyl-CoA
                              |
                              |
                              | benzoyl acetyl-CoA
                              | thiolase
                              |
                              v
                  Benzoyl-CoA + Acetyl-CoA
                      |              |
                      |              |
                      |              |
                      |              |
                      |              |
                      V              V
                    to the         Intermediary
              Anaerobic Benzoate   Metabolism (KEGG)
                   Pathway